EC 1.14.19.11: acyl-[acyl-carrier-protein] 4-desaturase

Other names: Delta(4)-palmitoyl-[acyl carrier protein] desaturase
Class: Oxidoreductases (EC 1.-.-.-) > Acting on paired donors, with incorporation or reduction of molecular oxygen. The oxygen incorporated need not be derived from O2 (EC 1.14.-.-) > With oxidation of a pair of donors resulting in the reduction of molecular oxygen to two molecules of water (EC 1.14.19.-)
Reaction catalysed:
- hexadecanoyl-[ACP] + 2 reduced [2Fe-2S]-[ferredoxin] + O2 + 2 H(+) = (4Z)-hexadecenoyl-[ACP] + 2 oxidized [2Fe-2S]-[ferredoxin] + 2 H2O
Rhea reactions: hexadecanoyl-[ACP] + 2 reduced [2Fe-2S]-[ferredoxin] + O2 + 2 H(+) = (4Z)-hexadecenoyl-[ACP] + 2 oxidized [2Fe-2S]-[ferredoxin] + 2 H2O (RHEA:38043)
Comments:
- The enzymes from the plants Coriandrum sativum (coriander) and Hedera helix are involved in biosynthesis of petroselinate [(6Z)-octadec-6-enoate], which is formed by elongation of (4Z)-hexadec-4-enoate.
- The ivy enzyme can also act on oleoyl-[acyl-carrier protein] and palmitoleoyl-[acyl-carrier protein], generating the corresponding 4,9-diene.
Cofactors recorded on its proteins: Fe(2+) (6)
Pathways recorded on its proteins:
- Lipid metabolism; fatty acid metabolism (5)

Swiss-Prot proteins (6 in 3 organisms):
- Coriandrum sativum (Coriander) (Chinese parsley): P32063
- Ophrys arachnitiformis subsp. archipelagi (Orchid) (Ophrys exaltata subsp. archipelagi): SAD2 (E3PZS3), SAD3 (E3PZS0)
- Ophrys sphegodes (Early spider orchid) (Arachnites aranifera): SAD1 (E3PZS1), SAD2 (E3PZS2), SAD3 (E3PZR9)
